Compound: Melamine
KEGG compound C08737
Also called: 2,4,6-Triamino-1,3,5-triazine

Properties:
- Formula: C3H6N6
- Exact mass: 126.0654
- Mol weight: 126.12

Reactions:
- Melamine + H2O <=> Ammeline + Ammonia (R06968, EC 3.5.4.45, 3.8.1.8)

Pathways:
- Atrazine degradation (map00791)
- Microbial metabolism in diverse environments (map01120)

Cross-references:
- CAS: 108-78-1
- PubChem: 10930
- ChEBI: 27915
- PDB-CCD: AX2[PDBj]
- NIKKAJI: J2.428G
